Candidate Homo sapiens genes, from OCR of the figure and alias matching: PSC, GC, PRL, LAT

Caption: Tracks from top to bottom of each map represent the following: genes, repeats, MITEs, and graphs of AT (red) and GC (blue) contents. Each gene is represented by one or more boxes representing the coding sequences in exons, and an arrow indicating the direction of transcription. Double-slash marks (//) indicate sequence gaps within scaffolds of the assembled E. festucae genome sequences. Closed circles indicate telomeres, and distances from the telomere on the E. festucae map are indicated in kilobasepairs (kb). Cyan bars beneath each map represent repeat sequences, and are labeled with names or numbers to indicate relationships between repeats in the different species. Vertical bars beneath the repeat maps indicate MITEs. Gene names are abbreviated A through P for easA through easP, W for dmaW, and clo for cloA. Genes for synthesis of the ergoline ring system (skeleton) are shown in dark blue for the steps to chanoclavine-I (W, F, E, and C), and in light blue (D, A, and G) for steps to agroclavine. Genes for subsequent chemical decorations are shown in red (clo, H, O, P, lpsA, lpsB, and lpsC). Identifiable genes flanking the clusters are indicated in gray, and unfilled arrows indicate pseudogenes. The major pathway end-products for each strain are listed below each species name, abbreviated as indicated in , and in bold for those confirmed in this study. Note that LAH is a reported product of C. paspali, but the sequenced strain is predicted not to synthesize it due to a defective easE gene.
Paper: Plant-Symbiotic Fungi as Chemical Engineers: Multi-Genome Analysis of the Clavicipitaceae Reveals Dynamics of Alkaloid Loci. Christopher L. Schardl, et al. PLoS Genet. 2013 Feb;9(2):e1003323. PMC3585121, Figure 6
Pathway figure: Plant-Symbiotic Fungi as Chemical Engineers: Multi-Genome Analysis of the Clavicipitaceae Reveals Dynamics of Alkaloid Loci
